Text mining of the figure suggests these Homo sapiens genes: ANGPT1, ANGPT2, ANGPT4, AREG, BDNF, CSF1, EFNA1, EFNA2, EFNA3, EFNA4, EFNA5, EGF, EREG, FGF1, FGF10, FGF16, FGF17, FGF18, FGF19, FGF2, FGF20, FGF21, FGF22, FGF23, FGF3, FGF4, FGF5, FGF6, FGF7, FGF8, FGF9, FLT3LG, HGF, IGF1, IGF2, INS, KITLG, NGF, NTF3, NTF4, PDGFA, PDGFB, PDGFC, PDGFD, PGF, TGFA, VEGFA, VEGFB, VEGFC, VEGFD, JAK1, JAK2, JAK3, TYK2, KCNJ4, CISH, SLC25A3, REG1A, PTPRU, SOAT1, STAT1, STAT2, STAT3, STAT4, STAT6, STAT5A, STAT5B

Caption: Signalling through the JAK–STAT pathway. (1) The signal through the JAK–STAT pathway is initiated when a ligand (e.g. cytokines, growth factors, hormones) binds to its corresponding transmembrane receptor. (2) Ligand binding causes receptor dimerization. (3) This leads to the activation of the receptor-associated members of JAKs through proximity‐mediated trans‐phosphorylation. (4) JAKs are endowed with a phosphorylation site. This mediates the phosphorylation of a specific tyrosine residue of the receptor, which then becomes a docking site for latent cytoplasmic STAT proteins. (5) Inactive STAT proteins associate with the phosphorylated receptor, allowing the JAK protein to phosphorylate its C‐terminus on a single tyrosine residue. (6) Activated STATs then dissociate from the receptor, dimerize, and translocate to the nucleus. (7) Here, they bind to nuclear DNA. This allows the transcription of specific DNA-targeted genes that encode for molecules involved in processes of proliferation, differentiation, and apoptosis. (8) The signal transduction to the nucleus is turned-off by inhibiting molecules, such as suppressors of cytokine signalling and protein tyrosine phosphatases.
Paper: The JAK–STAT pathway: an emerging target for cardiovascular disease in rheumatoid arthritis and myeloproliferative neoplasms. Chiara Baldini, et al. Eur Heart J. 2021 Nov 7;42(42):4389-4400. PMC8572559, F1
Pathway figure: JAK–STAT pathway: an emerging target for cardiovascular disease in rheumatoid arthritis and myeloproliferative neoplasms
